Organism: Homo sapiens
Category: Metabolite Pathway / Drug Action

Description
Levocetirizine is an H1-receptor antagonist used to treat symptoms associated with chronic allergic rhinitis and uncomplicated cases of chronic idiopathic urticaria. H1-antihistamines interfere with the agonist action of histamine at the H1 receptor and are administered to attenuate inflammatory process in order to treat conditions such as allergic rhinitis, allergic conjunctivitis, and urticaria. H1-antihistamines act on H1 receptors in T-cells to inhibit the immune response, in blood vessels to constrict dilated blood vessels, and in smooth muscles of lungs and intestines to relax those muscles. H1-antihistamines interfere with the agonist action of histamine at the H1 receptor and are administered to attenuate inflammatory process in order to treat conditions such as allergic rhinitis, allergic conjunctivitis, and urticaria. H1-antihistamines act on H1 receptors in T-cells to inhibit the immune response, in blood vessels to constrict dilated blood vessels, and in smooth muscles of lungs and intestines to relax those muscles. Allergies causes blood vessel dilation which causes swelling (edema) and fluid leakage. Levocetirizine also inhibits the H1 histamine receptor on bronchiole smooth muscle myocytes. This normally activates the Gq signalling cascade which activates phospholipase C which catalyzes the production of Inositol 1,4,5-trisphosphate (IP3) and Diacylglycerol (DAG). Because of the inhibition, IP3 doesn't activate the release of calcium from the sarcoplasmic reticulum, and DAG doesn't activate the release of calcium into the cytosol of the endothelial cell. This causes a low concentration of calcium in the cytosol, and it, therefore, cannot bind to calmodulin.Calcium bound calmodulin is required for the activation of myosin light chain kinase. This prevents the phosphorylation of myosin light chain 3, causing an accumulation of myosin light chain 3. This causes muscle relaxation, opening up the bronchioles in the lungs, making breathing easier.

Proteins
Protein kinase C alpha type (PRKCA, P17252); Myosin light chain kinase, smooth muscle (MYLK, Q15746); Histamine H1 receptor (HRH1, P35367); Voltage-dependent P/Q-type calcium channel subunit alpha-1A (CACNA1A, O00555); Voltage-dependent L-type calcium channel subunit beta-1 (CACNB1, Q02641); Voltage-dependent calcium channel subunit alpha-2/delta-2 (CACNA2D2, Q9NY47); Inositol 1,4,5-trisphosphate receptor type 1 (ITPR1, Q14643); Myosin light chain 3 (MYL3, P08590); Calmodulin-1 (CALM1, P0DP23); Phospholipase; Calmodulin; Kinase

Genes in the diagram
GNAQ, PLCB1, PPP1CB

Compounds and other labels in the diagram
Calcium; diacylglycerol; Histamine; Inhibition; Inositol 1,4,5-trisphosphate; Levocetirizine; Magnesium; Manganese; Phosphatidylinositol 4,5-bisphosphate; Protein

References
PMID 29126136, PMID 17139284, PMID 17016423, PMID 6387510, PMID 6385987, PMID 7925473, PMID 12508121, PMID 3417683, PMID 3357795, PMID 2789520, PMID 11118617, PMID 10760467, PMID 9628581, PMID 10198165

Pathway: Levocetirizine H1 Antihistamine Smooth Muscle Relaxation Action Pathway (SMP0174909, PW176595)